1,3,8-Naphthalenertriol (cpd00864) in ModelSEED biochemistry

formula C10H8O3, charge 0, mass 176.0; SMILES Oc1cc(O)c2c(O)cccc2c1; InChIKey USWUTUCXLQBQCG-UHFFFAOYSA-N

Synonyms: 1,3,8-Trihydroxynaphthalene; 1,3,8-naphthalenetriol; 1,3,8-trihydroxynaphthalene; naphthalene-1,3,8-triol

KEGG C01173; MetaCyc TRINAPHTAL-CPD; ChEBI 18393

Formed in:
- Scytalone => H2O + 1,3,8-Naphthalenertriol (rxn02080, EC 4.2.1.94)
- NADP + Vermelone => NADPH + H+ + 1,3,8-Naphthalenertriol (rxn02381, EC 1.1.1.252)
- scytalone => H2O + 1,3,8-Naphthalenertriol (rxn49622)